3-chloro-5-methylcatechol (cpd22757) in ModelSEED biochemistry

formula C7H7ClO2, charge 0, mass 158.0; SMILES Cc1cc(O)c(O)c(Cl)c1; InChIKey SVNSFVRPGDZCMV-UHFFFAOYSA-N

Synonyms: 5-methyl-3-chlorocatechol

MetaCyc CPD-10650

Formed in:
- NADPH + O2 + H+ + 2-Chloro-p-cresol => H2O + NADP + 3-chloro-5-methylcatechol (rxn25919, EC 1.14.13.20)
Consumed in:
- O2 + 3-chloro-5-methylcatechol => 2 H+ + 2-chloro-4-methyl-cis,cis-muconate (rxn25916)